Organism: Pectobacterium atrosepticum (strain SCRI 1043 / ATCC BAA-672) (Erwinia carotovora subsp. atroseptica)

Sub-pathway: glycerone phosphate from sn-glycerol 3-phosphate (anaerobic route)
Step 1 of 1: Anaerobic glycerol-3-phosphate dehydrogenase subunit B, gene glpB (ECA4164), UniProt Q6CZI7, EC 1.1.5.3
  a quinone + sn-glycerol 3-phosphate = dihydroxyacetone phosphate + a quinol [RHEA:18977]
  Cofactors: FMN
  Evidence for the pathway: by sequence model

Pathway: glycerol degradation via glycerol kinase pathway (polyol metabolism) in Pectobacterium atrosepticum (strain SCRI 1043 / ATCC BAA-672) (Erwinia carotovora subsp. atroseptica).
